L-methionine biosynthesis via salvage pathway: steps and enzymes across species

Class: Amino-acid biosynthesis. Curated in 508 organisms.

Members:
- 5-methylthioribulose-1-phosphate/5-deoxyribulose-1-phosphate aldolase (EC 4.1.2.62), 2 proteins: 5-(methylsulfanyl)-D-ribulose 1-phosphate = 2-(methylsulfanyl)acetaldehyde + dihydroxyacetone phosphate; 5-deoxy-D-ribulose 1-phosphate = dihydroxyacetone phosphate + acetaldehyde
- 1-methylthio-D-xylulose 5-phosphate methylsulfurylase (EC 2.8.4.6), 1 protein: S-methyl-1-thio-D-xylulose 5-phosphate + glutathione = S-(methylsulfanyl)glutathione + 1-deoxy-D-xylulose 5-phosphate; S-(methylsulfanyl)glutathione + AH2 = methanethiol + glutathione + A
- 5-methylthioribulose-1-phosphate isomerase (EC 5.3.3.23), 1 protein: 5-(methylsulfanyl)-D-ribulose 1-phosphate = S-methyl-1-thio-D-xylulose 5-phosphate; 5-(methylsulfanyl)-D-ribulose 1-phosphate = 1-(methylsulfanyl)ribulose 5-phosphate

Sub-pathway: S-methyl-5-thio-alpha-D-ribose 1-phosphate from S-methyl-5'-thioadenosine (hydrolase route)
Step 1 of 2:
- 5'-methylthioadenosine/S-adenosylhomocysteine nucleosidase (EC 3.2.2.9), 191 proteins: S-adenosyl-L-homocysteine + H2O = S-(5-deoxy-D-ribos-5-yl)-L-homocysteine + adenine; S-methyl-5'-thioadenosine + H2O = 5-(methylsulfanyl)-D-ribose + adenine; 5'-deoxyadenosine + H2O = 5-deoxy-D-ribose + adenine
- Aminodeoxyfutalosine nucleosidase (EC 3.2.2.30, 3.2.2.9), 3 proteins: 6-amino-6-deoxyfutalosine + H2O = dehypoxanthine futalosine + adenine; S-adenosyl-L-homocysteine + H2O = S-(5-deoxy-D-ribos-5-yl)-L-homocysteine + adenine; S-methyl-5'-thioadenosine + H2O = 5-(methylsulfanyl)-D-ribose + adenine; 5'-deoxyadenosine + H2O = 5-deoxy-D-ribose + adenine
- 5'-methylthioadenosine nucleosidase (EC 3.2.2.16), 1 protein: S-methyl-5'-thioadenosine + H2O = 5-(methylsulfanyl)-D-ribose + adenine
Step 2 of 2:
- Methylthioribose kinase (EC 2.7.1.100), 43 proteins: 5-(methylsulfanyl)-D-ribose + ATP = 5-(methylsulfanyl)-alpha-D-ribose 1-phosphate + ADP + H(+)
- Methylthioribose kinase 1 (EC 2.7.1.100), 1 protein: 5-(methylsulfanyl)-D-ribose + ATP = 5-(methylsulfanyl)-alpha-D-ribose 1-phosphate + ADP + H(+)
- Methylthioribose kinase 2 (EC 2.7.1.100), 1 protein: 5-(methylsulfanyl)-D-ribose + ATP = 5-(methylsulfanyl)-alpha-D-ribose 1-phosphate + ADP + H(+)

Sub-pathway: S-methyl-5-thio-alpha-D-ribose 1-phosphate from S-methyl-5'-thioadenosine (phosphorylase route)
Step 1 of 1:
- S-methyl-5'-thioadenosine phosphorylase (EC 2.4.2.28), 58 proteins: S-methyl-5'-thioadenosine + phosphate = 5-(methylsulfanyl)-alpha-D-ribose 1-phosphate + adenine
- S-methyl-5'-thioadenosine phosphorylase 2 (EC 2.4.2.28), 1 protein: S-methyl-5'-thioadenosine + phosphate = 5-(methylsulfanyl)-alpha-D-ribose 1-phosphate + adenine
- S-methyl-5'-thioadenosine phosphorylase 1 (EC 2.4.2.28), 1 protein: S-methyl-5'-thioadenosine + phosphate = 5-(methylsulfanyl)-alpha-D-ribose 1-phosphate + adenine

Sub-pathway: L-methionine from S-methyl-5-thio-alpha-D-ribose 1-phosphate
Step 1 of 6:
- Methylthioribose-1-phosphate isomerase (EC 5.3.1.23), 277 proteins: 5-(methylsulfanyl)-alpha-D-ribose 1-phosphate = 5-(methylsulfanyl)-D-ribulose 1-phosphate
- Methylthioribose-1-phosphate isomerase 1 (EC 5.3.1.23), 3 proteins: 5-(methylsulfanyl)-alpha-D-ribose 1-phosphate = 5-(methylsulfanyl)-D-ribulose 1-phosphate
- Methylthioribose-1-phosphate isomerase 2 (EC 5.3.1.23), 2 proteins: 5-(methylsulfanyl)-alpha-D-ribose 1-phosphate = 5-(methylsulfanyl)-D-ribulose 1-phosphate
- Probable bifunctional methylthioribose-1-phosphate isomerase/methylthioribulose-1-phosphate dehydratase (EC 5.3.1.23, 4.2.1.109), 1 protein: 5-(methylsulfanyl)-alpha-D-ribose 1-phosphate = 5-(methylsulfanyl)-D-ribulose 1-phosphate; 5-(methylsulfanyl)-D-ribulose 1-phosphate = 5-methylsulfanyl-2,3-dioxopentyl phosphate + H2O
Step 2 of 6:
- Methylthioribulose-1-phosphate dehydratase (EC 4.2.1.109), 159 proteins: 5-(methylsulfanyl)-D-ribulose 1-phosphate = 5-methylsulfanyl-2,3-dioxopentyl phosphate + H2O
- Probable methylthioribulose-1-phosphate dehydratase (EC 4.2.1.109), 24 proteins: 5-(methylsulfanyl)-D-ribulose 1-phosphate = 5-methylsulfanyl-2,3-dioxopentyl phosphate + H2O
- Probable bifunctional methylthioribulose-1-phosphate dehydratase/enolase-phosphatase E1 (EC 4.2.1.109, 3.1.3.77), 8 proteins: 5-(methylsulfanyl)-D-ribulose 1-phosphate = 5-methylsulfanyl-2,3-dioxopentyl phosphate + H2O; 5-methylsulfanyl-2,3-dioxopentyl phosphate + H2O = 1,2-dihydroxy-5-(methylsulfanyl)pent-1-en-3-one + phosphate
- Probable bifunctional methylthioribulose-1-phosphate dehydratase/enolase-phosphatase E1 2 (EC 4.2.1.109, 3.1.3.77), 1 protein: 5-(methylsulfanyl)-D-ribulose 1-phosphate = 5-methylsulfanyl-2,3-dioxopentyl phosphate + H2O; 5-methylsulfanyl-2,3-dioxopentyl phosphate + H2O = 1,2-dihydroxy-5-(methylsulfanyl)pent-1-en-3-one + phosphate
- Probable bifunctional methylthioribulose-1-phosphate dehydratase/enolase-phosphatase E1 1 (EC 4.2.1.109, 3.1.3.77), 1 protein: 5-(methylsulfanyl)-D-ribulose 1-phosphate = 5-methylsulfanyl-2,3-dioxopentyl phosphate + H2O; 5-methylsulfanyl-2,3-dioxopentyl phosphate + H2O = 1,2-dihydroxy-5-(methylsulfanyl)pent-1-en-3-one + phosphate
- Probable bifunctional methylthioribose-1-phosphate isomerase/methylthioribulose-1-phosphate dehydratase (EC 5.3.1.23, 4.2.1.109), 1 protein: 5-(methylsulfanyl)-alpha-D-ribose 1-phosphate = 5-(methylsulfanyl)-D-ribulose 1-phosphate; 5-(methylsulfanyl)-D-ribulose 1-phosphate = 5-methylsulfanyl-2,3-dioxopentyl phosphate + H2O
- Bifunctional enzyme MtnB/MtnX (EC 4.2.1.109, 3.1.3.87), 1 protein: 5-(methylsulfanyl)-D-ribulose 1-phosphate = 5-methylsulfanyl-2,3-dioxopentyl phosphate + H2O; 2-hydroxy-5-methylsulfanyl-3-oxopent-1-enyl phosphate + H2O = 1,2-dihydroxy-5-(methylsulfanyl)pent-1-en-3-one + phosphate
Step 3 of 6:
- Enolase-phosphatase E1 (EC 3.1.3.77), 161 proteins: 5-methylsulfanyl-2,3-dioxopentyl phosphate + H2O = 1,2-dihydroxy-5-(methylsulfanyl)pent-1-en-3-one + phosphate
- 2,3-diketo-5-methylthiopentyl-1-phosphate enolase (EC 5.3.2.5), 26 proteins: 5-methylsulfanyl-2,3-dioxopentyl phosphate = 2-hydroxy-5-methylsulfanyl-3-oxopent-1-enyl phosphate
- Probable bifunctional methylthioribulose-1-phosphate dehydratase/enolase-phosphatase E1 (EC 4.2.1.109, 3.1.3.77), 8 proteins: 5-(methylsulfanyl)-D-ribulose 1-phosphate = 5-methylsulfanyl-2,3-dioxopentyl phosphate + H2O; 5-methylsulfanyl-2,3-dioxopentyl phosphate + H2O = 1,2-dihydroxy-5-(methylsulfanyl)pent-1-en-3-one + phosphate
- Probable bifunctional methylthioribulose-1-phosphate dehydratase/enolase-phosphatase E1 2 (EC 4.2.1.109, 3.1.3.77), 1 protein: 5-(methylsulfanyl)-D-ribulose 1-phosphate = 5-methylsulfanyl-2,3-dioxopentyl phosphate + H2O; 5-methylsulfanyl-2,3-dioxopentyl phosphate + H2O = 1,2-dihydroxy-5-(methylsulfanyl)pent-1-en-3-one + phosphate
- Probable bifunctional methylthioribulose-1-phosphate dehydratase/enolase-phosphatase E1 1 (EC 4.2.1.109, 3.1.3.77), 1 protein: 5-(methylsulfanyl)-D-ribulose 1-phosphate = 5-methylsulfanyl-2,3-dioxopentyl phosphate + H2O; 5-methylsulfanyl-2,3-dioxopentyl phosphate + H2O = 1,2-dihydroxy-5-(methylsulfanyl)pent-1-en-3-one + phosphate
- Putative 2,3-diketo-5-methylthiopentyl-1-phosphate enolase (EC 5.3.2.5), 1 protein: 5-methylsulfanyl-2,3-dioxopentyl phosphate = 2-hydroxy-5-methylsulfanyl-3-oxopent-1-enyl phosphate
Step 4 of 6:
- Enolase-phosphatase E1 (EC 3.1.3.77), 161 proteins: 5-methylsulfanyl-2,3-dioxopentyl phosphate + H2O = 1,2-dihydroxy-5-(methylsulfanyl)pent-1-en-3-one + phosphate
- 2-hydroxy-3-keto-5-methylthiopentenyl-1-phosphate phosphatase (EC 3.1.3.87), 27 proteins: 2-hydroxy-5-methylsulfanyl-3-oxopent-1-enyl phosphate + H2O = 1,2-dihydroxy-5-(methylsulfanyl)pent-1-en-3-one + phosphate
- Probable bifunctional methylthioribulose-1-phosphate dehydratase/enolase-phosphatase E1 (EC 4.2.1.109, 3.1.3.77), 8 proteins: 5-(methylsulfanyl)-D-ribulose 1-phosphate = 5-methylsulfanyl-2,3-dioxopentyl phosphate + H2O; 5-methylsulfanyl-2,3-dioxopentyl phosphate + H2O = 1,2-dihydroxy-5-(methylsulfanyl)pent-1-en-3-one + phosphate
- Probable bifunctional methylthioribulose-1-phosphate dehydratase/enolase-phosphatase E1 2 (EC 4.2.1.109, 3.1.3.77), 1 protein: 5-(methylsulfanyl)-D-ribulose 1-phosphate = 5-methylsulfanyl-2,3-dioxopentyl phosphate + H2O; 5-methylsulfanyl-2,3-dioxopentyl phosphate + H2O = 1,2-dihydroxy-5-(methylsulfanyl)pent-1-en-3-one + phosphate
- Probable bifunctional methylthioribulose-1-phosphate dehydratase/enolase-phosphatase E1 1 (EC 4.2.1.109, 3.1.3.77), 1 protein: 5-(methylsulfanyl)-D-ribulose 1-phosphate = 5-methylsulfanyl-2,3-dioxopentyl phosphate + H2O; 5-methylsulfanyl-2,3-dioxopentyl phosphate + H2O = 1,2-dihydroxy-5-(methylsulfanyl)pent-1-en-3-one + phosphate
- Bifunctional enzyme MtnB/MtnX (EC 4.2.1.109, 3.1.3.87), 1 protein: 5-(methylsulfanyl)-D-ribulose 1-phosphate = 5-methylsulfanyl-2,3-dioxopentyl phosphate + H2O; 2-hydroxy-5-methylsulfanyl-3-oxopent-1-enyl phosphate + H2O = 1,2-dihydroxy-5-(methylsulfanyl)pent-1-en-3-one + phosphate
Step 5 of 6:
- Acireductone dioxygenase (EC 1.13.11.54, 1.13.11.53), 134 proteins: 1,2-dihydroxy-5-(methylsulfanyl)pent-1-en-3-one + O2 = 3-(methylsulfanyl)propanoate + CO + formate + 2 H(+); 1,2-dihydroxy-5-(methylsulfanyl)pent-1-en-3-one + O2 = 4-methylsulfanyl-2-oxobutanoate + formate + 2 H(+)
- Acireductone dioxygenase 1 (EC 1.13.11.54, 1.13.11.53), 10 proteins: 1,2-dihydroxy-5-(methylsulfanyl)pent-1-en-3-one + O2 = 4-methylsulfanyl-2-oxobutanoate + formate + 2 H(+); 1,2-dihydroxy-5-(methylsulfanyl)pent-1-en-3-one + O2 = 3-(methylsulfanyl)propanoate + CO + formate + 2 H(+)
- Acireductone dioxygenase 2 (EC 1.13.11.54, 1.13.11.53), 8 proteins: 1,2-dihydroxy-5-(methylsulfanyl)pent-1-en-3-one + O2 = 4-methylsulfanyl-2-oxobutanoate + formate + 2 H(+); 1,2-dihydroxy-5-(methylsulfanyl)pent-1-en-3-one + O2 = 3-(methylsulfanyl)propanoate + CO + formate + 2 H(+)
- Acireductone dioxygenase 3 (EC 1.13.11.54, 1.13.11.53), 4 proteins: 1,2-dihydroxy-5-(methylsulfanyl)pent-1-en-3-one + O2 = 4-methylsulfanyl-2-oxobutanoate + formate + 2 H(+); 1,2-dihydroxy-5-(methylsulfanyl)pent-1-en-3-one + O2 = 3-(methylsulfanyl)propanoate + CO + formate + 2 H(+)
- Acireductone dioxygenase 4 (EC 1.13.11.54, 1.13.11.53), 2 proteins: 1,2-dihydroxy-5-(methylsulfanyl)pent-1-en-3-one + O2 = 4-methylsulfanyl-2-oxobutanoate + formate + 2 H(+); 1,2-dihydroxy-5-(methylsulfanyl)pent-1-en-3-one + O2 = 3-(methylsulfanyl)propanoate + CO + formate + 2 H(+)
Step 6 of 6:
- Aromatic/aminoadipate aminotransferase 1 (EC 2.6.1.39, 2.6.1.57), 1 protein: an aromatic L-alpha-amino acid + 2-oxoglutarate = an aromatic oxo-acid + L-glutamate; an aromatic L-alpha-amino acid + 4-methylsulfanyl-2-oxobutanoate = an aromatic oxo-acid + L-methionine; L-2-aminoadipate + 2-oxoglutarate = 2-oxoadipate + L-glutamate
- Aromatic amino acid aminotransferase 2 (EC 2.6.1.57, 2.6.1.7), 1 protein: an aromatic L-alpha-amino acid + 2-oxoglutarate = an aromatic oxo-acid + L-glutamate; an aromatic L-alpha-amino acid + 4-methylsulfanyl-2-oxobutanoate = an aromatic oxo-acid + L-methionine; L-kynurenine + 2-oxoglutarate = kynurenate + L-glutamate + H2O
- Branched-chain-amino-acid aminotransferase, mitochondrial (EC 2.6.1.42), 1 protein: L-leucine + 2-oxoglutarate = 4-methyl-2-oxopentanoate + L-glutamate; L-isoleucine + 2-oxoglutarate = (S)-3-methyl-2-oxopentanoate + L-glutamate; L-valine + 2-oxoglutarate = 3-methyl-2-oxobutanoate + L-glutamate; a 2-oxocarboxylate + L-methionine = 4-methylsulfanyl-2-oxobutanoate + an L-alpha-amino acid
- Branched-chain-amino-acid aminotransferase, cytosolic (EC 2.6.1.42), 1 protein: L-leucine + 2-oxoglutarate = 4-methyl-2-oxopentanoate + L-glutamate; L-isoleucine + 2-oxoglutarate = (S)-3-methyl-2-oxopentanoate + L-glutamate; L-valine + 2-oxoglutarate = 3-methyl-2-oxobutanoate + L-glutamate; a 2-oxocarboxylate + L-methionine = 4-methylsulfanyl-2-oxobutanoate + an L-alpha-amino acid
- L-glutamine--4-(methylsulfanyl)-2-oxobutanoate aminotransferase (EC 2.6.1.117), 1 protein: 4-methylsulfanyl-2-oxobutanoate + L-glutamine = 2-oxoglutaramate + L-methionine
- Tyrosine aminotransferase (EC 2.6.1.5, 2.6.1.57, 2.6.1.1), 1 protein: L-tyrosine + 2-oxoglutarate = 3-(4-hydroxyphenyl)pyruvate + L-glutamate; 4-methylsulfanyl-2-oxobutanoate + L-tyrosine = 3-(4-hydroxyphenyl)pyruvate + L-methionine; an aromatic L-alpha-amino acid + 2-oxoglutarate = an aromatic oxo-acid + L-glutamate; L-aspartate + 2-oxoglutarate = oxaloacetate + L-glutamate
